# PAF1C
Type: complex
Organism: Homo sapiens
Identifier: SIGNOR-C471
Members: CDC73, CTR9, PAF1, LEO1, RTF1, WDR61

Curated causal relations that act on it:
1. CDC73 (Parafibromin) is a component of PAF1C (complex).
  Evidence (PMID 20178742; Homo sapiens, HeLa cell): Human PAF1C was affinity purified from a FLAG-hPAF1 HeLa cell line and found to contain homologues (hCTR9, hLEO1, hPAF1, hCDC73 and hRTF1) of the five yeast PAF1C subunits, as well as the SKI8 subunit unique to hPAF1C (Figure 1A).
2. CTR9 (RNA polymerase-associated protein CTR9 homolog) is a component of PAF1C (complex).
  Evidence (PMID 20178742; Homo sapiens, HeLa cell): Human PAF1C was affinity purified from a FLAG-hPAF1 HeLa cell line and found to contain homologues (hCTR9, hLEO1, hPAF1, hCDC73 and hRTF1) of the five yeast PAF1C subunits, as well as the SKI8 subunit unique to hPAF1C (Figure 1A).
3. LEO1 (RNA polymerase-associated protein LEO1) is a component of PAF1C (complex).
  Evidence (PMID 20178742; Homo sapiens, HeLa cell): Human PAF1C was affinity purified from a FLAG-hPAF1 HeLa cell line and found to contain homologues (hCTR9, hLEO1, hPAF1, hCDC73 and hRTF1) of the five yeast PAF1C subunits, as well as the SKI8 subunit unique to hPAF1C (Figure 1A).
4. PAF1 (RNA polymerase II-associated factor 1 homolog) is a component of PAF1C (complex).
  Evidence (PMID 20178742; Homo sapiens, HeLa cell): Human PAF1C was affinity purified from a FLAG-hPAF1 HeLa cell line and found to contain homologues (hCTR9, hLEO1, hPAF1, hCDC73 and hRTF1) of the five yeast PAF1C subunits, as well as the SKI8 subunit unique to hPAF1C (Figure 1A).
5. RTF1 (RNA polymerase-associated protein RTF1 homolog) is a component of PAF1C (complex).
  Evidence (PMID 20178742; Homo sapiens, HeLa cell): Human PAF1C was affinity purified from a FLAG-hPAF1 HeLa cell line and found to contain homologues (hCTR9, hLEO1, hPAF1, hCDC73 and hRTF1) of the five yeast PAF1C subunits, as well as the SKI8 subunit unique to hPAF1C (Figure 1A).
6. WDR61 (Superkiller complex protein 8) is a component of PAF1C (complex).
  Evidence (PMID 20178742; Homo sapiens, HeLa cell): Human PAF1C was affinity purified from a FLAG-hPAF1 HeLa cell line and found to contain homologues (hCTR9, hLEO1, hPAF1, hCDC73 and hRTF1) of the five yeast PAF1C subunits, as well as the SKI8 subunit unique to hPAF1C (Figure 1A).